MNXR105687: Y+LAT2 Utilized transport

Reaction: Na(+) (MNXM27) [side 1] + L-homoserine (MNXM353) [side 2] + L-tryptophan (MNXM741553) [side 1] = Na(+) (MNXM27) [side 2] + L-homoserine (MNXM353) [side 1] + L-tryptophan (MNXM741553) [side 2]
Mass and charge balanced. Transport between compartments.

The same reaction in each source database:
- BiGG r1760 (Y+LAT2 Utilized transport): Sodium [cytosol] + L-Tryptophan [cytosol] + L-Homoserine [extracellular] = L-Homoserine [cytosol] + Sodium [extracellular] + L-Tryptophan [extracellular]
- VMH r1760: Sodium [extracellular] + L-homoserine [cytosol] + L-tryptophan [extracellular] => Sodium [cytosol] + L-homoserine [extracellular] + L-tryptophan [cytosol]
